MNXR204268: reaction in the MetaNetX namespace

Reaction: arsenite(3-) (MNXM1092581) [side 1] = arsenite(3-) (MNXM1092581) [side 2]
Mass and charge balanced. Transport between compartments.
Compounds:
- arsenite(3-) (MNXM1092581; chebi:29866), AsO3, charge -3, SMILES [O-][As]([O-])[O-]

The same reaction in each source database:
- VMH ASO3t: arsenite [extracellular] => arsenite [cytosol]
- VMH ASO3tex: arsenite [extracellular] => arsenite [periplasm]
- VMH ASO3tpp: arsenite [periplasm] => arsenite [cytosol]
